Production of 6-deoxyeritronolide B in E
Heterologous Production of 6-Deoxyerythronolide B in Escherichia coli through the Wood Werkman Cycle. R. Axayacatl Gonzalez-Garcia, et al. Metabolites. 2020 Jun;10(6):228. PMC7344785, F1

Production of 6-deoxyeritronolide B in E. coli. Key metabolites and cofactors are shown. E. coli’s native metabolism is shown in black. Engineered propionate assimilation pathway is shown in green. The Wood Werkman cycle is shown in red. 6-dEB synthesis is shown in blue. The main genes involved in the pathways sourcing precursors propionyl-CoA and S-methylmalonyl-CoA are shown. Under anaerobic conditions, the reactions shown in dashed lines occur in the reverse direction as indicated. Propionate assimilation occurs through a propionyl-CoA synthetase (prpE). Propionyl-CoA carboxylase (ppc). Mutase-epimerase pathway from p. shermanii (mut, mce). The wood Werkman cycle from p. acidipropionici: methylmalomnyl-CoA carboxyltransferase (mtc); propionyl-CoA:succinate transferase (pst); methylmalonyl-CoA mutase (mut); methylmalonyl-CoA epimerase (mce). GLC, glucose. PEP, phosphoenolpyruvate. PYR, pyruvate. LAC, lactate. ACECOA, acetyl-CoA. ETOH, ethanol. FOR, formate. ACE, acetate. OAA, oxaloacetate. ISOCIT, isocitrate. A-KETOGLU, α-ketoglutarate. MAL, malate. FUM, fumarate. SUCC, succinate. SUCCOA, succinyl-CoA. MMCOA-R, methylmalonyl-CoA (R). MMCOA-S, methylmalonyl-CoA (S). PROCOA, propionyl-CoA. PROP, propionate. 6DEB, 6-deoxyeritronolide B. Reactions are not balanced.
